Phenylalanine, tyrosine and tryptophan biosynthesis in an organism that the file does not name
Subsystem of OptFlux repository model iVW583, a genome-scale metabolic model of an organism that the file does not name. It holds 19 reactions and 19 genes.

reaction | equation | compartment | EC | gene rule | PMID
918: 3-deoxy-7-phosphoheptulonate synthase | E4P + PEP => 3DDAH7P + PI | cytoplasm | 2.5.1.54 | Contig1945.orf9 | -
927: 3-dehydroquinate synthase | 3DDAH7P => DQT + PI | cytoplasm | 4.2.3.4 | G_0026 | -
923: 3-dehydroquinate dehydratase | DQT => DHSK | cytoplasm | 4.2.1.10 | Contig265.orf2 | -
913: shikimate dehydrogenase | DHSK + NADPH => NADP + SME | cytoplasm | 1.1.1.25 | Contig1904.orf4 | -
919: shikimate kinase | ATP + SME => ADP + SME3P | cytoplasm | 2.7.1.71 | G_0025 | -
917: 3-phosphoshikimate 1-carboxyvinyltransferase | PEP + SME3P => 3PSME + PI | cytoplasm | 2.5.1.19 | Contig2122.orf24 | -
928: chorismate synthase | 3PSME => CHOR + PI | cytoplasm | 4.2.3.5 | G_0027 | -
921: anthranilate synthase | CHOR + GLN => AN + GLU + PYR | cytoplasm | 4.1.3.27 | Contig1535.orf3 | -
916: anthranilate phosphoribosyltransferase | AN + PRPP => NPRAN + PPI | cytoplasm | 2.4.2.18 | Contig1828.orf10 | -
929: phosphoribosylanthranilate isomerase | NPRAN => CPAD5P | cytoplasm | 5.3.1.24 | G_0028 | -
920: indole-3-glycerol-phosphate synthase | CPAD5P => CO2 + IGP | cytoplasm | 4.1.1.48 | Contig1535.orf5 | -
924: tryptophan synthase | IGP + SER => T3P1 + TRP | cytoplasm | 4.2.1.20 | Contig724.orf1 | -
925: tryptophan synthase | IGP + SER => T3P1 + TRP | cytoplasm | 4.2.1.20 | Contig2007.orf2 | -
922: anthranilate synthase | CHOR + GLN => AN + GLU + PYR | cytoplasm | 4.1.3.27 | Contig2119.orf4 | -
930: chorismate mutase | CHOR <=> PHEN | cytoplasm | 5.4.99.5 | Contig2008.orf9 | -
914: prephenate dehydrogenase | NAD + PHEN => 4HPP + CO2 + NADH | cytoplasm | 1.3.1.12 | Contig1198.orf1 | -
915: prephenate dehydrogenase | NAD + PHEN => 4HPP + CO2 + NADH | cytoplasm | 1.3.1.12 | Contig1894.orf10 | -
926: prephenate dehydratase | PHEN => CO2 + PHPYR | cytoplasm | 4.2.1.51 | Contig1443.orf2 | -
931: chorismate mutase | CHOR <=> PHEN | cytoplasm | 5.4.99.5 | Contig2095.orf15 | -